Pathway: nicotine biosynthesis
Organism: Nicotiana tomentosiformis (Tobacco)

Class: Alkaloid biosynthesis

Member: Nicotine N-demethylase CYP82E3, gene CYP82E3, UniProt A1YJE2, EC 1.14.14.-
  (S)-nicotine + reduced [NADPH--hemoprotein reductase] + O2 => (S)-nornicotine + formaldehyde + oxidized [NADPH--hemoprotein reductase] + H2O + H(+) [RHEA:70999] PMID:17102129
  Cofactors: heme
  Location: Membrane; Single-pass membrane protein
  Evidence for the pathway: experimental (PMID:17102129)
Member: Nicotine N-demethylase CYP82E4, gene CYP82E4, UniProt A1YJE3, EC 1.14.14.-
  (S)-nicotine + reduced [NADPH--hemoprotein reductase] + O2 => (S)-nornicotine + formaldehyde + oxidized [NADPH--hemoprotein reductase] + H2O + H(+) [RHEA:70999] PMID:17102129
  Cofactors: heme
  Location: Membrane; Single-pass membrane protein
  Function: Involved in the biosynthesis of pyridine alkaloid natural products, leading mainly to the production of anabasine, anatabine, nicotine and nornicotine, effective deterrents against herbivores with antiparasitic and pesticide properties (neurotoxins); nornicotine serves as the precursor in the synthesis of the carcinogen compound N'-nitrosonornicotine (NNN) (PubMed:17102129). Catalyzes the demethylation of nicotine to form nornicotine (PubMed:17102129).
  Evidence for the pathway: experimental (PMID:17102129)
